# Histidinemia (SMP0000191, PW000113)

Organism: Homo sapiens
Category: Metabolite Pathway / Disease

## Summary
Histidinemia (Histidine Ammonia-Lyase Deficiency; HAL Deficiency; Histidase Deficiency; HIS Deficiency) is an autosomal recessive disease caused by a mutation in the HAL gene which codes for hisitidine ammonia-lyase. A deficiency in this enzyme results in accumulation of L-histidine in serum, spinal fluid, and urine; histamine in plasma and urine; and imidazoleacetic acid, imidazolactic acid, and 1-methylhistamine in urine. Symptoms include organic acids in urine, mental retardation, and delayed speech development. Treatment includes a low-histamine diet.

## Reactions
1. 4-Imidazolone-5-propionic acid <=> Water + Urocanic acid; enzyme: Urocanate hydratase (UROC1); EC 4.2.1.49; in Cytoplasm
2. Water + 4-Imidazolone-5-propionic acid => Formiminoglutamic acid; enzyme: Probable imidazolonepropionase (AMDHD1); EC 3.5.2.7; in Cytoplasm
3. Formiminoglutamic acid + Tetrahydrofolic acid <=> L-Glutamic acid + 5-Formiminotetrahydrofolic acid; enzyme: Formimidoyltransferase-cyclodeaminase (FTCD); in Cytoplasm
4. Oxygen + Water + 1-Methylhistamine => Hydrogen peroxide + Methylimidazole acetaldehyde + Ammonia; enzyme: Amine oxidase [flavin-containing] A (MAOA); EC 1.4.3.4; in Cytoplasm
5. Water + Methylimidazole acetaldehyde + NADP => Hydrogen Ion + Methylimidazoleacetic acid + NADPH; enzyme: Aldehyde dehydrogenase, dimeric NADP-preferring (ALDH3A1); EC 1.2.1.5; in Cytoplasm
6. tRNA(His) [Cytoplasm] + Adenosine triphosphate [Mitochondrion] + L-Histidine [Mitochondrion] => Adenosine monophosphate [Cytoplasm] + L-Histidyl-tRNA(His) [Cytoplasm] + Pyrophosphate [Mitochondrion]; enzyme: Probable histidine--tRNA ligase, mitochondrial (HARS2) in Mitochondrion, Histidine--tRNA ligase, cytoplasmic (HARS1) in Cytoplasm; EC 6.1.1.21
7. L-Histidine <=> Ammonia + Urocanic acid; enzyme: Histidine ammonia-lyase (HAL); EC 4.3.1.3; in Cytoplasm
8. S-Adenosylmethionine + L-Histidine => S-Adenosylhomocysteine + 3-Methylhistidine; enzyme: Protein arginine N-methyltransferase 3 (PRMT3); EC 2.1.1.-; in Cytoplasm
9. Carnosine + Water => β-Alanine + L-Histidine; enzyme: Beta-Ala-His dipeptidase (CNDP1); EC 3.4.13.20; in Cytoplasm
10. Adenosine triphosphate + β-Alanine + L-Histidine => Carnosine + Adenosine diphosphate + Phosphate; enzyme: Carnosine synthase 1 (CARNS1); EC 6.3.2.11; in Cytoplasm
11. Carnosine + S-Adenosylmethionine => S-Adenosylhomocysteine + Anserine; enzyme: Carnosine N-methyltransferase (CARNMT1); in Cytosol
12. Anserine + Water => 1-Methylhistidine + β-Alanine; enzyme: cytosolic non-specific dipeptidase (CNDP2); EC 3.4.13.18; in Cytosol
13. 1-Methylhistidine + Adenosine triphosphate + β-Alanine => Phosphate + Adenosine diphosphate + Anserine; enzyme: Carnosine synthase 1 (CARNS1); in Cytosol
14. L-Histidine => Carbon dioxide + Histamine; enzyme: Histidine decarboxylase (HDC); EC 4.1.1.22; in Cytoplasm
15. Oxygen + Histamine + Water => Ammonia + Hydrogen peroxide + Imidazole-4-acetaldehyde; enzyme: Amiloride-sensitive amine oxidase [copper-containing] (AOC1); EC 1.4.3.22; in Cytosol
16. Imidazole-4-acetaldehyde + Water + NAD => Hydrogen Ion + NADH + Imidazoleacetic acid; enzyme: Aldehyde dehydrogenase, mitochondrial (ALDH2); EC 1.2.1.3; in Cytoplasm
17. Histamine + S-Adenosylmethionine => S-Adenosylhomocysteine + 1-Methylhistamine; enzyme: Histamine N-methyltransferase (HNMT); EC 2.1.1.8; in Cytoplasm

## Linked pathways
Glutamate Metabolism (SMP0000072) via L-Glutamic acid

## Proteins
Amiloride-sensitive amine oxidase [copper-containing] (AOC1, P19801); Aldehyde dehydrogenase, mitochondrial (ALDH2, P05091); Aldehyde dehydrogenase, dimeric NADP-preferring (ALDH3A1, P30838); Amine oxidase [flavin-containing] A (MAOA, P21397); Carnosine synthase 1 (CARNS1, A5YM72); Carnosine N-methyltransferase (CARNMT1, Q8N4J0); cytosolic non-specific dipeptidase (CNDP2, Q96KP4); Protein arginine N-methyltransferase 3 (PRMT3, O60678); Beta-Ala-His dipeptidase (CNDP1, Q96KN2); Histidine ammonia-lyase (HAL, P42357); Histamine N-methyltransferase (HNMT, P50135); Formimidoyltransferase-cyclodeaminase (FTCD, O95954); Histidine decarboxylase (HDC, P19113); Probable histidine--tRNA ligase, mitochondrial (HARS2, P49590); Urocanate hydratase (UROC1, Q96N76); Histidine--tRNA ligase, cytoplasmic (HARS1, P12081); Probable imidazolonepropionase (AMDHD1, Q96NU7)

## Metabolites
1-Methylhistamine; 1-Methylhistidine; 3-Methylhistidine; 4-Imidazolone-5-propionic acid; 5-Formiminotetrahydrofolic acid; Adenosine diphosphate; Adenosine monophosphate; Adenosine triphosphate; Ammonia; Anserine; Carbon dioxide; Carnosine; Formiminoglutamic acid; Histamine; Hydrogen Ion; Hydrogen peroxide; Imidazole-4-acetaldehyde; Imidazoleacetic acid; L-Glutamic acid; L-Histidine; Methylimidazole acetaldehyde; Methylimidazoleacetic acid; NAD; NADH; NADP; NADPH; Oxygen; Phosphate; Pyrophosphate; S-Adenosylhomocysteine; S-Adenosylmethionine; Tetrahydrofolic acid; Urocanic acid; Water; β-Alanine

## References
PMID 14461183, PMID 14044449, PMID 8669938, PMID 8463510, PMID 16046297, PMID 12975309, PMID 16177791, PMID 10718198, PMID 14702039, PMID 16554811